# DNA topoisomerase 2-alpha (gene TOP2A, UniProt P11388, HMDBP10697, locus 17q21-q22); also called DNA topoisomerase II, alpha isozyme

Organism: Homo sapiens
Type: enzyme
EC: 5.6.2.2
Location: Nucleus; Cytoplasm; nucleoplasm
General function: Involved in sequence-specific DNA binding transcription factor activity
Specific function: Control of topological states of DNA by transient breakage and subsequent rejoining of DNA strands. Topoisomerase II makes double-strand breaks
Domains: HATPase_c (PF02518), DNA_gyraseB (PF00204), DNA_topoisoIV (PF00521), DTHCT (PF08070)

## Associated metabolites
Levofloxacin; Moxifloxacin (PMID 11752352, 20596674, 20802486); Amsacrine (PMID 10691026, 11006484, 11473732, 1311390, 1322791, 11752352, 11716434); Dexrazoxane (PMID 10194547, 11179439, 11332155, 11984069, 12911317, 11752352, 17652819, 17115008, 11046078); Valrubicin (PMID 11752352, 16019763); Teniposide (PMID 16271071, 17361331, 17514873, 8702194, 16480143, 11752352); Epirubicin (PMID 14728934, 16234514, 17639997); Enoxacin (PMID 11752352, 18471102, 10089819); Pefloxacin (PMID 11752352); Ciprofloxacin (PMID 11752352, 1323952, 3015015); Trovafloxacin (PMID 11752352); Daunorubicin (PMID 6380596, 1963303); Etoposide (PMID 16271071, 16309315, 16377807, 17361331, 17514873, 11752352); Lomefloxacin (PMID 11752352); Doxorubicin (PMID 11752352, 17010609, 17351394, 17016621, 17578914, 17089011); Norfloxacin (PMID 11752352); Ofloxacin (PMID 2847647); Idarubicin (PMID 12034365, 10523799, 10203104, 11836027, 8036155, 11752352); Podofilox (PMID 10783066, 1331331, 1334447, 16061385, 1845848, 11752352); Mitoxantrone (PMID 11752352, 9631585, 9494516, 11278845, 11004693, 10451375, 18687447); Sparfloxacin (PMID 11752352); Genistein (PMID 17139284, 17016423); Lucanthone (PMID 9169823, 10487533, 11752352)

## Pathways
Etoposide Action Pathway (SMP00442); Etoposide Metabolism Pathway (SMP00601); Teniposide Action Pathway (SMP00443); Teniposide Metabolism Pathway (SMP00602)

## Gene Ontology
Component: chromosome; intracellular non-membrane-bounded organelle; non-membrane-bounded organelle; nucleus; intracellular membrane-bounded organelle; membrane-bounded organelle; organelle
Function: purine nucleoside binding; nucleoside binding; dna topoisomerase (atp-hydrolyzing) activity; dna topoisomerase activity; binding; atp binding; dna binding; nucleic acid binding; adenyl ribonucleotide binding; adenyl nucleotide binding
Process: metabolic process; dna topological change; macromolecule metabolic process; cellular macromolecule metabolic process; dna metabolic process

## References
PMID 15489334, PMID 18669648, PMID 19690332, PMID 18691976, PMID 15302935, PMID 17081983, PMID 17924679, PMID 19413330, PMID 16964243, PMID 16625196, PMID 18220336, PMID 17287340, PMID 19007248, PMID 16565220, PMID 10095062, PMID 12821127, PMID 2845399, PMID 8393377, PMID 9795238, PMID 10942766, PMID 15126503, PMID 16100112, PMID 1651812, PMID 1652758